polymethylated kaempferol biosynthesis

Organisms with evidence: Dianthus caryophyllus, Solanum habrochaites, Solanum lycopersicum
Source: PlantCyc 17.0

Identifier: PWY-7163
Pathway class: Flavonol Biosynthesis
Linked pathways: kaempferol -> flavonol biosynthesis
Expected taxonomic range: Gunneridae
References: PMID 11130659, 16896233, 21343428, 21428901, 12083465, 10567367, 11314958, 22711283, 12899699

Summary:
Although polymethylated kaempferols have not been found in trichomes of wild and cultivated tomatoes their widespread occurrence in the plant kingdom is well documented [PMID 11130659]. Nevertheless, apart from the tomato secretory (type 1/4) and storage (type 6) glands various kaempferol metabolites have been detected in other parts of tomatoes as well [PMID 16896233] [PMID 21343428]. Kaempferol and its numerous derivatives are present in many edible or medicinal plants being appreciated for their positive impact on long term health in humans due to their valuable pharmacological properties [PMID 21428901]. In addition, flavonols such as kaempferol and derivatives play important roles in the biology of plants, for example during various developmental stages (pollen germination) [PMID 12083465] [PMID 10567367] or in plant defense [PMID 11314958]. This pathway displays the catalytic breadth by which three myricetin ortho-methyltransferases (MOMT's) isolated and characterized from Solanum habrochaites and Solanum lycopersicum [PMID 21343428] [PMID 22711283] utilize other substrates than myricetin (see polymethylated myricetin biosynthesis (tomato)), i.e. kaempferol catalyzing the formation of polymethylated kaempferols (compare also polymethylated quercetin biosynthesis). The three identified MOMT's were cloned and expressed in Escherichia coli to determine their molecular function. MOMT1 assigned as 3'/5'-methyltransferase did not react with kaempferol as it requires hydroxyl groups in 3' or 5'-position for activity. MOMT2, designated as 7/4'-methyltransferase either methylated the 7-position of kaempferide with high relative activity to form 7,4'-dimethylkaempferol or the 4'-position of kaempferol to yield kaempferide with equally high activity [PMID 21343428]. MOMT3 characterized from both Solanum habrochaites and Solanum lycopersicum was dubbed as 3-methyltransferase. MOMT3 catalyzed the formation of 3-O-methylkaempferol and 3,4'-dimethylkaempferol with likewise high efficiency [PMID 22711283]. From tissues of Dianthus caryophyllus a very specific 4'-O-methyltransferase was characterized which only worked with flavonoids having a sole hydroxyl group in the 4'-position of the B-ring. Consequently kaempferol turned out to be the best substrate for the Dianthus 4'-O-methyltransferase which is probably involved in a phytoalexin pathway producing kaempferide triglycoside [PMID 12899699].

Steps:
1. S-adenosyl-L-methionine + kaempferol => H+ + S-adenosyl-L-homocysteine + kaempferide (EC 2.1.1.155; 2.1.1.155-RXN)
   enzyme: kaempferol 4'-O-methyltransferase [Solanum habrochaites], encoded by MOMT2; evidence: PMID 21343428. Note: Utilizing a bioinformatics approach by screening a trichome EST library from secreting and storage glands of Solanum habrochaites a flavonol 7/4'-methyltransferase (MOMT2) was identified and biochemically characterized. The cDNA encoding the flavonol 7/4'-methyltransferase was expressed in Escherichia coli, purified to near homogeneity and its catalytic data obtained in assays with a collection of non-methylated and partially methylated flavonols. MOMT2 was able to methylate the 7-position of myricetin to form 7-O-methylmyricetin The utilization of 3-O-methylmyricetin to yield the important intermediate 3,7-dimethylmyricetin could not be tested as the compound was not available. However MOMT2 accepted 3-O-methylquercetin generating 3,7-dimethylquercetin which indicates the catalytic capability to also catalyze the formation of 3,7-dimethylmyricetin. With less efficiency MOMT2 catalyzed the formation of 3',4'-dimethylmyricetin, 7,3',4',5'-tetramethylmyricetin and 7,3',5'-trimethylmyricetin when the corresponding precursors laricitrin, 3',4',5'-trimethylmyricetin and syringetin were used in the assays. In the quercetin series of potential substrates MOMT2 also catalyzed the 7-position of quercetin yielding rhamnetin. With comparable high efficiency the formation of 7,4'-dimethylquercetin from rhamnetin was carried out. With lower catalytic efficiency isorhamnetin was methylated at the 4'-position to yield 3',4'-dimethylquercetin. When kaempferol was used as substrate the 4'-position on the C-ring was methylated forming kaempferide which was then further methylated at the 7-position (A-ring) to form 7,4'-dimethylkaempferol. The overall lower in vitro turnover rates of MOMT2 compared to MOMT1 was discussed as an indication for a possible rate limiting function of OMT2 in the pathway. According to this methylation pattern MOMT2 was classified as 7/4'-methyltransferase. The flavonol 7/4'-methyltransferase was active without Mg2+ or Mn2+. MOMT2 was only found in trichomes of Solanum habrochaites and was 2 to 4 fold higher expressed in secreting glands (type 1/4 glands) than in storage glands (type 6 glands).
   enzyme: kaempferol 4'-O-methyltransferase [Dianthus caryophyllus], gene not recorded (protein flavonoid 4'-O-methyltransferase); inhibited by mercuriphenyl acetate, iodoacetamide; evidence: PMID 12899699. Note: A O-methyltransferase activity which specifically O-methylated the 4'-position (B-ring) of flavonoids was identified, purified to homogeneity and characterized from tissues of Dianthus caryophyllus. The activity of the flavonoid 4'-O-methyltransferase was inducible and increased significantly after tissue inoculation with the phytopathogenic fungus Fusarium oxysporum f. sp. Dianthi (Fod). The 4'-O-methyltransferase did not act on hydroxybenzoic acids and hydroxycinnamic acids and also showed no activity with flavonoid substrates having an contiguous hydroxyl group next to the hydroxylated 4'-position such as quercetin. The best in vitro substrate for the flavonoid 4'-O-methyltransferase was kaempferol yielding kaempferide followed by apigenin producing acacetin. With considerably lower efficiency genistein was accepted as substrate forming biochanin-A. However, the unusual activity of an OMT with isoflavones and the observed methylation at the 4'-position of polyglycosylated derivatives of kaempferol emphasizes the importance of the sole hydroxyl group at 4' for substrate recognition and binding. The enzyme reaction was characterized as a bi-substrate reaction indicating a Ping-Pong mechanism. The enzyme was proposed to be involved in plant defense rather than playing a structural role as it catalyzes kaempferide an precursor of the Dianthus phytoalexin kaempferide triglycoside.
2. S-adenosyl-L-methionine + kaempferide => 3,4'-dimethylkaempferol + S-adenosyl-L-homocysteine (EC 2.1.1; RXN-13937)
   enzyme: kaempferide 3-O-methyltransferase [Solanum lycopersicum], encoded by MOMT3; evidence: PMID 22711283. Note: The genome sequence of Solanum lycopersicum was used to identify a homolog of MOMT1 previously identified and characterized from Solanum habrochaites. The homolog of Solanum lycopersicum, designed as MOMT3 was located on chromosome 6 and had a sequence identity with MOMT1 from Solanum habrochaites of 87%. The cDNA encoding the methyltransferase MOMT3 was expressed in Escherichia coli and shown to methylate myricetin and derivatives thereof with high position-specificity at position 3. Consequently, the first committed step in the polymethylated myricetin biosynthesis (tomato), i.e. the formation of 3-O-methylmyricetin was carried out by MOMT3. With comparable high efficiency 3,3'-dimethylmyricetin and 3,3',5'-trimethylmyricetin was catalyzed from their immediate precursors laricitrin and syringetin, respectively. The formation of 3,3',4',5'-tetramethylmyricetin from 3',4',5'-trimethylmyricetin was also catalyzed though with lower turnover efficiency. Quercetin and derivatives could also be used and methylated in the 3-position of the A-ring. MOMT3 methylated quercetin yielding 3-O-methylquercetin and used the substrates isorhamnetin and rhamnetin with comparable high efficiency to form 3,3'-dimethylquercetin and 3,7-dimethylquercetin. Kaempferol was utilized to form 3-O-methylkaempferol with the same catalyztic efficiency as the other non-methylated flavonols myricetin and quercetin. In addition, MOMT3 methylated the 3-position of kaempferide yielding 3,4'-dimethylkaempferol.
3. S-adenosyl-L-methionine + kaempferide => 7,4'-dimethylkaempferol + S-adenosyl-L-homocysteine (EC 2.1.1; RXN-13936)
   enzyme: kaempferide 7-O-methyltransferase [Solanum habrochaites], encoded by MOMT2; evidence: PMID 21343428. Note: Utilizing a bioinformatics approach by screening a trichome EST library from secreting and storage glands of Solanum habrochaites a flavonol 7/4'-methyltransferase (MOMT2) was identified and biochemically characterized. The cDNA encoding the flavonol 7/4'-methyltransferase was expressed in Escherichia coli, purified to near homogeneity and its catalytic data obtained in assays with a collection of non-methylated and partially methylated flavonols. MOMT2 was able to methylate the 7-position of myricetin to form 7-O-methylmyricetin The utilization of 3-O-methylmyricetin to yield the important intermediate 3,7-dimethylmyricetin could not be tested as the compound was not available. However MOMT2 accepted 3-O-methylquercetin generating 3,7-dimethylquercetin which indicates the catalytic capability to also catalyze the formation of 3,7-dimethylmyricetin. With less efficiency MOMT2 catalyzed the formation of 3',4'-dimethylmyricetin, 7,3',4',5'-tetramethylmyricetin and 7,3',5'-trimethylmyricetin when the corresponding precursors laricitrin, 3',4',5'-trimethylmyricetin and syringetin were used in the assays. In the quercetin series of potential substrates MOMT2 also catalyzed the 7-position of quercetin yielding rhamnetin. With comparable high efficiency the formation of 7,4'-dimethylquercetin from rhamnetin was carried out. With lower catalytic efficiency isorhamnetin was methylated at the 4'-position to yield 3',4'-dimethylquercetin. When kaempferol was used as substrate the 4'-position on the C-ring was methylated forming kaempferide which was then further methylated at the 7-position (A-ring) to form 7,4'-dimethylkaempferol. The overall lower in vitro turnover rates of MOMT2 compared to MOMT1 was discussed as an indication for a possible rate limiting function of OMT2 in the pathway. According to this methylation pattern MOMT2 was classified as 7/4'-methyltransferase. The flavonol 7/4'-methyltransferase was active without Mg2+ or Mn2+. MOMT2 was only found in trichomes of Solanum habrochaites and was 2 to 4 fold higher expressed in secreting glands (type 1/4 glands) than in storage glands (type 6 glands).
   follows step 1
4. S-adenosyl-L-methionine + kaempferol => 3-O-methylkaempferol + S-adenosyl-L-homocysteine (EC 2.1.1; RXN-13935)
   enzyme: kaempferol 3-O-methyltransferase [Solanum habrochaites], encoded by MOMT3; evidence: PMID 22711283. Note: The genome sequence of Solanum lycopersicum was used to identify a homolog of MOMT1 previously identified and characterized from Solanum habrochaites. The homolog of Solanum lycopersicum, designed as MOMT3 was located on chromosome 6 and had a sequence identity with MOMT1 from Solanum habrochaites of 87%. The sequence of MOMT3 from Solanum lycopersicum in turn was used to identify a homolog in Solanum habrochaites which was designated as MOMT3 and had a sequence similarity of 95% to MOMT3 of Solanum lycopersicum. The cDNA encoding the methyltransferase MOMT3 was expressed in Escherichia coli and shown to methylate myricetin and derivatives thereof with high position-specificity at position 3. Consequently, the first committed step in the polymethylated myricetin biosynthesis (tomato), i.e. the formation of 3-O-methylmyricetin was carried out by MOMT3. With comparable high efficiency 3,3'-dimethylmyricetin was catalyzed from their immediate precursor laricitrin. With low efficiency 3,3',5'-trimethylmyricetin was formed utilizing syringetin. Quercetin and derivatives could also be used and methylated in the 3-position of the A-ring. MOMT3 methylated quercetin with the highest efficiency yielding 3-O-methylquercetin and used the substrate rhamnetin with comparable high efficiency to form 3,7-dimethylquercetin. With only half the turnover efficiency isorhamnetin was methylated to yield3,3'-dimethylquercetin. Kaempferol was a comparatively poor substrate for MOMT3 of Solanum habrochaites to form 3-O-methylkaempferol with only 53% relative activity in comparison to the other non-methylated flavonols myricetin and quercetin. Even with a lower methylation capability kaempferide was used yielding 3,4'-dimethylkaempferol. According to this methylation pattern MOMT3 was classified as 3-methyltransferase. The flavonol 3-methyltransferase was active without Mg2+ or Mn2+. MOMT3 was only found in trichomes of Solanum habrochaites and showed a 4.5 fold higher expression level in secreting glands (type 1/4 glands) than in storage glands (type 6 glands).
   enzyme: kaempferol 3-O-methyltransferase [Solanum lycopersicum], encoded by MOMT3; evidence: PMID 22711283. Note: The genome sequence of Solanum lycopersicum was used to identify a homolog of MOMT1 previously identified and characterized from Solanum habrochaites. The homolog of Solanum lycopersicum, designed as MOMT3 was located on chromosome 6 and had a sequence identity with MOMT1 from Solanum habrochaites of 87%. The cDNA encoding the methyltransferase MOMT3 was expressed in Escherichia coli and shown to methylate myricetin and derivatives thereof with high position-specificity at position 3. Consequently, the first committed step in the polymethylated myricetin biosynthesis (tomato), i.e. the formation of 3-O-methylmyricetin was carried out by MOMT3. With comparable high efficiency 3,3'-dimethylmyricetin and 3,3',5'-trimethylmyricetin was catalyzed from their immediate precursors laricitrin and syringetin, respectively. The formation of 3,3',4',5'-tetramethylmyricetin from 3',4',5'-trimethylmyricetin was also catalyzed though with lower turnover efficiency. Quercetin and derivatives could also be used and methylated in the 3-position of the A-ring. MOMT3 methylated quercetin yielding 3-O-methylquercetin and used the substrates isorhamnetin and rhamnetin with comparable high efficiency to form 3,3'-dimethylquercetin and 3,7-dimethylquercetin. Kaempferol was utilized to form 3-O-methylkaempferol with the same catalyztic efficiency as the other non-methylated flavonols myricetin and quercetin. In addition, MOMT3 methylated the 3-position of kaempferide yielding 3,4'-dimethylkaempferol.

Genes (2): MOMT2, MOMT3
